Regulon: T-box(Val) regulon
Species: Staphylococcus saprophyticus subsp. saprophyticus ATCC 15305
Database: RegPrecise 3
Biological process: Amino acid metabolism
Effector: Val-tRNA
Regulator family: RF00230
Regulog: T-box(Val) - Staphylococcaceae
Regulator type: RNA regulatory element
Size: 1 genes in 1 operons
Method: comparative genomics reconstruction; positions are relative to the first gene's start codon

Regulated operons:
Operon valS
  Element: AAATATTGTCTACTG... at -285 (score 89.3)
  valS (SSP1101): Valyl-tRNA synthetase (EC 6.1.1.9)
